Curated chemical-gene interactions, Comparative Toxicogenomics Database
Organism: Mus musculus

Effects on cell and tissue processes:
- [Dextran Sulfate affects indole metabolic process] which results in decreased abundance of the compound, in Plasma (PMID 37385329)

Compound: indoleacrylic acid (MeSH C001446)
